Gene Expression Signature of Invasive Potential in Metastatic Melanoma Cells
A Gene Expression Signature of Invasive Potential in Metastatic Melanoma Cells. Aaron R. Jeffs, et al. PLoS One. 2009;4(12):e8461. PMC2794539, F5

Pathway analysis suggested that melanoma invasive potential may be mediated by the intersection of MITF-driven transcriptional networks with pathways involved in HIF/JUN activation and response to hypoxia.

Text mining of the figure suggests these Homo sapiens genes: MLANA, CTSH, LGALS3, SORT1, MITF, TMC6, DCT, APOE, TCF4, JUN, VCAN, NGFR, MAPK10, SERPINE1, NRP2, PLAUR, UNK, SNCA, CPNE1, HRNR
